# Potassium citrate Drug Metabolism (PW132233)

Organism: Homo sapiens
Category: Metabolic

## Summary
Potassium citrate is a drug that is not metabolized by the human body as determined by current research and biotransformer analysis. Potassium citrate passes through the liver and is then excreted from the body mainly through the kidney.

## Proteins
Solute carrier organic anion transporter family member 1B1 (SLCO1B1, Q9Y6L6)

## Compounds and other labels in the diagram
Citrate; Liver; Potassium

## References
PMID 29126136